EC 3.4.23.B14: plasmepsin IV (BRENDA) (part 1 of 3)

Protein in Plasmodium falciparum: PMIV (Q8IM16) [Wyatt 2002, Dame 2003, Nezami 2003, Recacha 2016]; studied in [Madabushi 2005, Andrews 2006, Gutierrez-de-Teran 2006, Kim 2006, Liu 2005, Ersmark 2006, Luksch 2008, Janka 2008, Luksch 2010, Marcoux 2010, Huizing 2015, Singh 2015]; isolate 3D7 [Mishra 2018]
Reaction and mechanism in Plasmodium falciparum: cleavage of hemoglobin. In the S3 and S2 subsites, the plasmepsin 4 orthologs all prefer hydrophobic amino acid residues, Phe or Ile, but reject charged residues such as Lys or Asp. In S2' and S3' subsites these plasmepsins tolerate both hydrophobic and hydrophilic residues (residues D34 and D214 form the catalytic dyad) [Luksch 2010]
Natural substrates and products in Plasmodium falciparum: haemoglobin + H2O -> ? (human haemoglobin. The enzyme may play a crucial role in the critical process which yields nutrients from parasite growth, the enzyme may have the potential to initiate the vacuolar haemoglobin digestion pathway) [Wyatt 2002]; since plasmepsin IV clearly can cleave within the -Ser-(Phe/Leu)-Lys-Phe-Phe-Lys-(Ser/Thr)-Gly- sequence it may be possible that plasmepsin IV initiates cleavage of the proplasmepsin I precursor [Wyatt 2002]; the four plasmepsins have overlapping roles in the hemoglobin degradation pathway [Liu 2005]; Hemoglobin + H2O -> ? [Recacha 2016, Singh 2015]
Substrates and products in Plasmodium falciparum: haemoglobin + H2O -> ? (human haemoglobin. At pH 4.7, the enzyme is able to degrade hemoglobin so that no bands remain visible on SDS-PAGE. When excess of hemoglobin is used a 14000 Da band is detected, consistent with a cleavage of the alpha-globin chain at the Phe33-Leu34 bond in the hinge region of the molecule) [Wyatt 2002]; KEFAFF(NO2)ALK + H2O -> KEFAF + F(NO2)ALK [Wyatt 2002]; KEFNFF(NO2)ALK + H2O -> KEFNF + F(NO2)ALK [Wyatt 2002]; KEFVFF(NO2)ALK + H2O -> KEFVF + F(NO2)ALK [Wyatt 2002]; KPIEFZRL + H2O -> KPIEF + ZRL [Wyatt 2002]; spectrin + H2O -> ? [Wyatt 2002]; Hemoglobin + H2O -> ? [Kim 2006, Mishra 2018]; Hemoglobin + H2O -> ? (the enzyme is involved in host hemoglobin degradation) [Luksch 2008]; EDANS-CO-CH2-CH2-CO-Ala-Leu-Glu-Arg-Met-Phe-Leu-Ser-Phe-Pro-Dap-(DABCYL)-OH + H2O -> ? [Mishra 2018]; Lys-Pro-Ile-Glu-Phe-NO2Phe-Arg-Leu + H2O -> Lys-Pro-Ile-Glu-Phe + NO2Phe-Arg-Leu [Singh 2015]
Inhibitors (-) in Plasmodium falciparum: acetyl-Val-Val-Sta-Ala-Sta [Wyatt 2002]; isobutyl-Val-Val-Sta-Ala-Sta [Wyatt 2002]; Iva-Val-Val-Sta-Ala-Sta [Wyatt 2002]; Lac-Val-Sta-Ala-Sta [Wyatt 2002]; N'1-[(E)-(2,3-dihydroxyphenyl)methylidene]-N'3-[(Z)-(2,3-dihydroxyphenyl)methylidene]benzene-1,3-dicarbohydrazide [Wyatt 2002]; Ro40-4388 [Wyatt 2002]; Ro40-5576 [Wyatt 2002]; KNI-10006 [Nezami 2003]; KNI-227 [Nezami 2003]; KNI-727 (IC50: 0.00074 mM) [Nezami 2003]; AG1776 [Madabushi 2005]; pepstatin (IC50: about 1 nM) [Andrews 2006]; ritonavir (IC50: 1800 nM) [Andrews 2006]; saquinavir (IC50: 375 nM) [Andrews 2006]; (1R,2R,3R,4R)-1,4-bis[[(2E)-3-bromoprop-2-en-1-yl]oxy]-1,4-bis[5-(4-tert-butylphenyl)-1,3,4-oxadiazol-2-yl]butane-2,3-diol [Gutierrez-de-Teran 2006, Ersmark 2006]; (2R,3R,4R,5R)-2,5-bis[[(2E)-3-(1,3-benzodioxol-5-yl)prop-2-en-1-yl]oxy]-3,4-dihydroxy-N-[(1S,2R)-2-hydroxy-2,3-dihydro-1H-inden-1-yl]-6-oxo-6-[2-(3-phenylpropanoyl)hydrazino]hexanamide [Gutierrez-de-Teran 2006, Ersmark 2006]; (2R,3R,4R,5R)-2,5-bis[[(2E)-3-bromoprop-2-en-1-yl]oxy]-3,4-dihydroxy-N-[(1S,2R)-2-hydroxy-2,3-dihydro-1H-inden-1-yl]-5-(5-methyl-1,3,4-oxadiazol-2-yl)pentanamide [Gutierrez-de-Teran 2006]; (2R,3R,4R,5R)-2,5-bis[[(2E)-3-bromoprop-2-en-1-yl]oxy]-3,4-dihydroxy-N-[(1S,2R)-2-hydroxy-2,3-dihydro-1H-inden-1-yl]-5-[5-(2-phenylethyl)-1,3,4-oxadiazol-2-yl]pentanamide [Gutierrez-de-Teran 2006, Ersmark 2006]; (2R,3R,4R,5R)-2,5-bis[[(2E)-3-bromoprop-2-en-1-yl]oxy]-3,4-dihydroxy-N-[(1S,2R)-2-hydroxy-2,3-dihydro-1H-inden-1-yl]-6-oxo-6-[2-(3-phenylpropanoyl)hydrazino]hexanamide [Gutierrez-de-Teran 2006, Ersmark 2006]; (2R,3R,4R,5R)-2,5-bis[[(2E)-3-bromoprop-2-en-1-yl]oxy]-5-[5-(4-tert-butylphenyl)-1,3,4-oxadiazol-2-yl]-3,4-dihydroxy-N-[(1S,2R)-2-hydroxy-2,3-dihydro-1H-inden-1-yl]pentanamide [Gutierrez-de-Teran 2006]; (2R,3R,4R,5R)-2,5-bis[[(2E)-3-bromoprop-2-en-1-yl]oxy]-6-[2-[(4-tert-butylphenyl)carbonyl]hydrazino]-3,4-dihydroxy-N-[(1S,2R)-2-hydroxy-2,3-dihydro-1H-inden-1-yl]-6-oxohexanamide [Gutierrez-de-Teran 2006, Ersmark 2006]; (2R,3R,4R,5R)-2,5-bis[[(2E)-3-bromoprop-2-en-1-yl]oxy]-N'1,N'6-bis[(4-tert-butylphenyl)carbonyl]-3,4-dihydroxyhexanedihydrazide [Gutierrez-de-Teran 2006, Ersmark 2006]; (2R,3R,4R,5R)-5-(5-benzyl-1,3,4-oxadiazol-2-yl)-2,5-bis[[(2E)-3-bromoprop-2-en-1-yl]oxy]-3,4-dihydroxy-N-[(1S,2R)-2-hydroxy-2,3-dihydro-1H-inden-1-yl]pentanamide [Gutierrez-de-Teran 2006]; N-acetyl-L-Leu-L-Leu-L-norleucinal [Kim 2006]; pepstatin A (inhibits autocatalytic processing and proteolytic activity of plasmepsin IV) [Kim 2006]
Inhibitors (-) in Plasmodium falciparum: (2S,5S,14S,17S,18S)-N-(2-amino-2-oxoethyl)-17-benzyl-18-hydroxy-14-[[N-(3-methylbutanoyl)-L-valyl]amino]-2-(1-methylethyl)-3,8,15,20-tetraoxo-1,4,9,16-tetraazacycloicosane-5-carboxamide [Ersmark 2006]; (4R)-3-[(2S,3S)-3-[[(2,6-dimethylphenoxy)acetyl]amino]-2-hydroxy-4-phenylbutanoyl]-N-[(1S,2R)-2-hydroxy-2,3-dihydro-1H-inden-1-yl]-5,5-dimethyl-1,3-thiazolidine-4-carboxamide [Ersmark 2006]; (4R)-N-tert-butyl-3-[(2S,3S)-2-hydroxy-3-([N-[(isoquinolin-5-yloxy)acetyl]-S-methyl-L-cysteinyl]amino)-4-phenylbutanoyl]-1,3-thiazolidine-4-carboxamide [Ersmark 2006]; (6S,9S,12R,13S,17S,20R,21S)-13,21-dihydroxy-2,17-dimethyl-6,9-bis(1-methylethyl)-4,7,10,15,18-pentaoxo-12,20-bis(trifluoromethyl)-5,8,11,16,19-pentaazatricosan-23-oic acid [Ersmark 2006]; 4-(1-benzofuran-2-yl)-Na-[(2S,3S)-2-hydroxy-4-phenyl-3-[[N-(pyridin-2-ylcarbonyl)-L-valyl]amino]butyl]-L-phenylalaninamide [Ersmark 2006]; L-lysyl-L-prolyl-L-norleucyl-N-[(1S)-1-([[(1S)-1-[[(1S)-4-amino-1-[[(1R)-1-carboxy-2-methylbutyl]carbamoyl]pent-4-en-1-yl]carbamoyl]-3-methylbutyl]amino]methyl)pentyl]-L-serinamide [Ersmark 2006]; L-lysyl-L-prolyl-L-phenylalanyl-N-[(1S)-1-benzyl-2-[[(1S)-1-benzyl-2-[[(1S)-2-[[(1S)-1-carboxy-2-hydroxyethyl]amino]-1-(hydroxymethyl)-2-oxoethyl]amino]-2-oxoethyl]amino]ethyl]-L-norleucinamide [Ersmark 2006]; N-[4-(1,3-benzodioxol-5-yl)benzyl]-N-[2-(dibutylamino)ethyl]-4-pentylbenzamide [Ersmark 2006]; pepstatin A [Ersmark 2006, Luksch 2010, Mishra 2018, Huizing 2015]; Ro 40-4388 [Ersmark 2006]; (5-[[(1H-indol-3-ylacetyl)oxy]methyl]-2,3,4,7-tetrahydro-1H-azepin-3-yl)methyl 4-aminobenzoate [Luksch 2008]; (5-[[(1H-indol-3-ylacetyl)oxy]methyl]-2,3,4,7-tetrahydro-1H-azepin-3-yl)methyl 4-nitrobenzoate [Luksch 2008]; (5-[[(phenylcarbonyl)oxy]methyl]-2,3,4,7-tetrahydro-1H-azepin-3-yl)methyl 4-aminobenzoate [Luksch 2008]; (5-[[(phenylcarbonyl)oxy]methyl]-2,3,4,7-tetrahydro-1H-azepin-3-yl)methyl 4-nitrobenzoate [Luksch 2008]; (6-[[(phenylcarbonyl)oxy]methyl]-2,5,6,7-tetrahydro-1H-azepin-4-yl)methyl 4-aminobenzoate [Luksch 2008]; (6-[[(phenylcarbonyl)oxy]methyl]-2,5,6,7-tetrahydro-1H-azepin-4-yl)methyl 4-nitrobenzoate [Luksch 2008]; 2,3,4,7-tetrahydro-1H-azepine-3,5-diyldimethanediyl bis(4-aminobenzoate) [Luksch 2008]; 2,3,4,7-tetrahydro-1H-azepine-3,5-diyldimethanediyl bis(4-nitrobenzoate) [Luksch 2008]; 2,3,4,7-tetrahydro-1H-azepine-3,5-diyldimethanediyl dibenzoate [Luksch 2008]; computer-aided design and synthesis of nonpeptidic plasmepsin II and IV inhibitors [Luksch 2008]
Inhibitors (-) in Plasmodium falciparum: [5-([[(4-bromophenyl)carbonyl]oxy]methyl)-2,3,4,7-tetrahydro-1H-azepin-3-yl]methyl 4-aminobenzoate [Luksch 2008]; [6-([[(4-aminophenyl)carbonyl]oxy]methyl)-2,5,6,7-tetrahydro-1H-azepin-4-yl]methyl naphthalene-1-carboxylate [Luksch 2008]; [6-([[(4-nitrophenyl)carbonyl]oxy]methyl)-2,5,6,7-tetrahydro-1H-azepin-4-yl]methyl 4-bromobenzoate [Luksch 2008]; [6-([[(4-nitrophenyl)carbonyl]oxy]methyl)-2,5,6,7-tetrahydro-1H-azepin-4-yl]methyl naphthalene-1-carboxylate [Luksch 2008]; (3S,4S)-N-butyl-3-hydroxy-6-methyl-4-([N-[(naphthalen-2-yloxy)acetyl]isoleucyl]amino)heptanamide [Janka 2008]; N-([6-[(1-[[(1S,2S)-4-(butylamino)-2-hydroxy-1-(2-methylpropyl)-4-oxobutyl]carbamoyl]-2-methylbutyl)carbamoyl]naphthalen-2-yl]carbonyl)-L-leucine [Janka 2008]; N-([6-[(1-[[(1S,2S)-4-(butylamino)-2-hydroxy-1-(2-methylpropyl)-4-oxobutyl]carbamoyl]-2-methylbutyl)carbamoyl]naphthalen-2-yl]carbonyl)-L-leucyl-N-[4-[(6-methoxyquinolin-8-yl)amino]pentyl]-L-lysinamide [Janka 2008]; N-[(1R)-1-[[(1S,2S)-4-[[(1S)-5-amino-1-([4-[(6-methoxyquinolin-8-yl)amino]pentyl]carbamoyl)pentyl]amino]-1-benzyl-2-hydroxy-4-oxobutyl]carbamoyl]-2-methylpropyl]pyridine-2-carboxamide [Janka 2008]; N-[(1S,2S)-4-(butylamino)-2-hydroxy-1-(2-methylpropyl)-4-oxobutyl]-N2-([4-[4-([4-[(6-methoxyquinolin-8-yl)amino]pentyl]carbamoyl)phenoxy]phenyl]carbonyl)isoleucinamide [Janka 2008]; N-[(1S,2S)-4-(butylamino)-2-hydroxy-1-(2-methylpropyl)-4-oxobutyl]-N2-[[4-(4-[[(1R)-1-([4-[(6-methoxyquinolin-8-yl)amino]pentyl]carbamoyl)-3-methylbutyl]carbamoyl]phenoxy)phenyl]carbonyl]isoleucinamide [Janka 2008]; N-[(4-[2-[(1-[[(1S,2S)-4-(butylamino)-2-hydroxy-1-(2-methylpropyl)-4-oxobutyl]carbamoyl]-2-methylbutyl)amino]-2-oxoethyl]phenyl)acetyl]-L-leucyl-N-[4-[(6-methoxyquinolin-8-yl)amino]pentyl]-L-lysinamide [Janka 2008]; N-[(4-[4-[(1-[[(1S,2S)-4-(butylamino)-2-hydroxy-1-(2-methylpropyl)-4-oxobutyl]carbamoyl]-2-methylbutyl)carbamoyl]phenoxy]phenyl)carbonyl]-L-alanyl-N-[4-[(6-methoxyquinolin-8-yl)amino]pentyl]-L-lysinamide [Janka 2008]; N-[(4-[4-[(1-[[(1S,2S)-4-(butylamino)-2-hydroxy-1-(2-methylpropyl)-4-oxobutyl]carbamoyl]-2-methylbutyl)carbamoyl]phenoxy]phenyl)carbonyl]-L-leucine [Janka 2008]; N-[(4-[4-[(1-[[(1S,2S)-4-(butylamino)-2-hydroxy-1-(2-methylpropyl)-4-oxobutyl]carbamoyl]-2-methylbutyl)carbamoyl]phenoxy]phenyl)carbonyl]-L-leucyl-N-[4-[(6-methoxyquinolin-8-yl)amino]pentyl]-L-alaninamide [Janka 2008]; N-[(4-[4-[(1-[[(1S,2S)-4-(butylamino)-2-hydroxy-1-(2-methylpropyl)-4-oxobutyl]carbamoyl]-2-methylbutyl)carbamoyl]phenoxy]phenyl)carbonyl]-L-leucyl-N-[4-[(6-methoxyquinolin-8-yl)amino]pentyl]-L-lysinamide [Janka 2008]
Inhibitors (-) in Plasmodium falciparum: N-[4-[(1-[[(1S,2S)-4-(butylamino)-2-hydroxy-1-(2-methylpropyl)-4-oxobutyl]carbamoyl]-2-methylbutyl)amino]-4-oxobutanoyl]-L-leucyl-N-[4-[(6-methoxyquinolin-8-yl)amino]pentyl]-L-lysinamide [Janka 2008]; N-[4-[([6-[(1-[[(1S,2S)-4-(butylamino)-2-hydroxy-1-(2-methylpropyl)-4-oxobutyl]carbamoyl]-2-methylbutyl)carbamoyl]naphthalen-2-yl]carbonyl)oxy]butanoyl]-L-leucyl-N-[4-[(6-methoxyquinolin-8-yl)amino]pentyl]-L-lysinamide [Janka 2008]; propyl N-[(4-[4-[(1-[[(1S,2S)-4-(butylamino)-2-hydroxy-1-(2-methylpropyl)-4-oxobutyl]carbamoyl]-2-methylbutyl)carbamoyl]phenoxy]phenyl)carbonyl]-L-leucyl-L-lysinate [Janka 2008]; propyl N-[(4-[4-[(1-[[(1S,2S)-4-(butylamino)-2-hydroxy-1-(2-methylpropyl)-4-oxobutyl]carbamoyl]-2-methylbutyl)carbamoyl]phenoxy]phenyl)carbonyl]-L-leucyl-N6-(tert-butoxycarbonyl)-L-lysinate [Janka 2008]; (3S,4S)-pyrrolidine-3,4-diyl bis(3,3-dimethylbutanoate) [Luksch 2010]; (3S,4S)-pyrrolidine-3,4-diyl bis(3-methylbutanoate) [Luksch 2010]; (3S,4S)-pyrrolidine-3,4-diyl bis(naphthalen-1-ylacetate) [Luksch 2010, Huizing 2015]; (3S,4S)-pyrrolidine-3,4-diyl bis(naphthalen-2-ylacetate) [Luksch 2010]; (3S,4S)-pyrrolidine-3,4-diyl bis(phenylacetate) [Luksch 2010]; (3S,4S)-pyrrolidine-3,4-diyl dibenzoate [Luksch 2010, Huizing 2015]; (3S,4S)-pyrrolidine-3,4-diyl dicyclohexanecarboxylate [Luksch 2010]; pyrrolidine derivatives as plasmepsin inhibitors, binding mode analysis assisted by molecular dynamics simulations, for pyrrolidine-3,4-diester derivatives and a substituted 3,4-diaminopyrrolidine inhibitor by using a crystal structure of inhibitor-bound Plm II, PDB ID 1LEE, and for 3,4-bis(aminomethylene)pyrrolidines, docking studies and modelling, detailed overview. Opening of the S1 and S2 pockets suggests the design of inhibitors with extended P1 and P2' residues [Luksch 2010]; N,N'-(3S,4S)-pyrrolidine-3,4-diylbis(N-benzyl-2-phenylacetamide) [Luksch 2010, Huizing 2015]; N-benzyl-2-bromo-N-[[4-([[2-(2,4-dichlorophenyl)ethyl](3-phenylpropyl)amino]methyl)pyrrolidin-3-yl]methyl]-4,5-dimethoxybenzamide [Luksch 2010]; N-benzyl-2-bromo-N-[[4-([[2-(2,4-dichlorophenyl)ethyl][2-(1,3-dioxo-1,3-dihydro-2H-isoindol-2-yl)ethyl]amino]methyl)pyrrolidin-3-yl]methyl]-4,5-dimethoxybenzamide [Luksch 2010]; KNI-10333 (nanomolar inhibition activity) [Mishra 2018]; KNI-10743 (nanomolar inhibition activity) [Mishra 2018]; (1R,2R,3R,4S)-3-[(4-butylphenyl)sulfonyl]-N-(naphthalen-2-ylmethyl)-7-azabicyclo[2.2.1]heptan-2-amine [Huizing 2015]; (1R,2R,3R,4S)-3-[(4-heptylphenyl)sulfonyl]-N-(naphthalen-2-ylmethyl)-7-azabicyclo[2.2.1]heptan-2-amine [Huizing 2015]
Inhibitors (-) in Plasmodium falciparum: (1R,2R,3R,4S)-3-[(4-hexylphenyl)sulfonyl]-N-(naphthalen-2-ylmethyl)-7-azabicyclo[2.2.1]heptan-2-amine [Huizing 2015]; (1R,2R,3R,4S)-3-[[4-(2-cyclobutylethyl)phenyl]sulfonyl]-N-(naphthalen-2-ylmethyl)-7-azabicyclo[2.2.1]heptan-2-amine [Huizing 2015]; (1R,2R,3R,4S)-3-[[4-(2-cyclopentylethyl)phenyl]sulfonyl]-N-(naphthalen-2-ylmethyl)-7-azabicyclo[2.2.1]heptan-2-amine [Huizing 2015]; (1R,2R,3R,4S)-3-[[4-(3-cyclohexylpropyl)phenyl]sulfonyl]-N-(naphthalen-2-ylmethyl)-7-azabicyclo[2.2.1]heptan-2-amine [Huizing 2015]; (1R,2R,3R,4S)-3-[[4-(3-cyclopentylpropyl)phenyl]sulfonyl]-N-(naphthalen-2-ylmethyl)-7-azabicyclo[2.2.1]heptan-2-amine [Huizing 2015]; (1R,2R,3R,4S)-3-[[4-(3-ethoxypropyl)phenyl]sulfonyl]-N-(naphthalen-2-ylmethyl)-7-azabicyclo[2.2.1]heptan-2-amine [Huizing 2015]; (1R,2R,3R,4S)-3-[[4-(4,4-dimethylpentyl)phenyl]sulfonyl]-N-(naphthalen-2-ylmethyl)-7-azabicyclo[2.2.1]heptan-2-amine [Huizing 2015]; (1R,2R,3R,4S)-3-[[4-(4-fluorobutyl)phenyl]sulfonyl]-N-(naphthalen-2-ylmethyl)-7-azabicyclo[2.2.1]heptan-2-amine [Huizing 2015]; (1R,2R,3R,4S)-3-[[4-(4-methoxybutyl)phenyl]sulfonyl]-N-(naphthalen-2-ylmethyl)-7-azabicyclo[2.2.1]heptan-2-amine [Huizing 2015]; (1R,2R,3R,4S)-3-[[4-(6-fluorohexyl)phenyl]sulfonyl]-N-(naphthalen-2-ylmethyl)-7-azabicyclo[2.2.1]heptan-2-amine [Huizing 2015]; (1R,2R,3R,4S)-N-(naphthalen-2-ylmethyl)-3-[(4-pentylphenyl)sulfonyl]-7-azabicyclo[2.2.1]heptan-2-amine [Huizing 2015]; (1R,2R,3R,4S)-N-(naphthalen-2-ylmethyl)-3-[[4-(2-propoxyethyl)phenyl]sulfonyl]-7-azabicyclo[2.2.1]heptan-2-amine [Huizing 2015]; (1R,2R,3R,4S)-N-(naphthalen-2-ylmethyl)-3-[[4-(pentyloxy)phenyl]sulfonyl]-7-azabicyclo[2.2.1]heptan-2-amine [Huizing 2015]; (1R,2R,3R,4S,5R)-5-[(cyclobutylamino)methyl]-N-(naphthalen-2-ylmethyl)-3-[(4-pentylphenyl)sulfonyl]-7-azabicyclo[2.2.1]heptan-2-amine [Huizing 2015]; (1R,2R,3R,4S,5R)-5-[(cyclopentylamino)methyl]-N-(naphthalen-2-ylmethyl)-3-[(4-pentylphenyl)sulfonyl]-7-azabicyclo[2.2.1]heptan-2-amine [Huizing 2015]; (1R,2R,3R,4S,6R)-6-[(cyclobutylamino)methyl]-N-(naphthalen-2-ylmethyl)-3-[(4-pentylphenyl)sulfonyl]-7-azabicyclo[2.2.1]heptan-2-amine [Huizing 2015]; (1R,2R,3R,4S,6R)-6-[(cyclopentylamino)methyl]-N-(naphthalen-2-ylmethyl)-3-[(4-pentylphenyl)sulfonyl]-7-azabicyclo[2.2.1]heptan-2-amine [Huizing 2015]; (1R,2R,3S,4S)-2,3-bis(naphthalen-2-ylmethoxy)-7-azabicyclo[2.2.1]heptane [Huizing 2015]; (1R,4S)-6-[2-(1,3-benzothiazol-2-ylsulfanyl)ethoxy]-7-(naphthalen-1-ylmethoxy)-1,2,3,4-tetrahydro-1,4-epiminonaphthalene [Huizing 2015]
Inhibitors (-) in Plasmodium falciparum: (1R,4S)-6-[2-(1,3-benzothiazol-2-ylsulfanyl)ethoxy]-7-(naphthalen-2-ylmethoxy)-1,2,3,4-tetrahydro-1,4-epiminonaphthalene [Huizing 2015]; (1R,4S)-6-[2-(1,3-benzothiazol-2-ylsulfanyl)ethoxy]-7-[2-(naphthalen-1-yl)ethoxy]-1,2,3,4-tetrahydro-1,4-epiminonaphthalene [Huizing 2015]; (1R,4S)-6-[2-[(6-chloro-1,3-benzothiazol-2-yl)sulfanyl]ethoxy]-7-(naphthalen-1-ylmethoxy)-1,2,3,4-tetrahydro-1,4-epiminonaphthalene [Huizing 2015]; (1R,4S)-6-[2-[(6-chloro-1,3-benzothiazol-2-yl)sulfanyl]ethoxy]-7-(naphthalen-2-ylmethoxy)-1,2,3,4-tetrahydro-1,4-epiminonaphthalene [Huizing 2015]; (1R,4S)-6-[2-[(6-chloro-1,3-benzothiazol-2-yl)sulfanyl]ethoxy]-7-[2-(naphthalen-1-yl)ethoxy]-1,2,3,4-tetrahydro-1,4-epiminonaphthalene [Huizing 2015]; (1R,4S)-6-[3-(1,3-benzothiazol-2-ylsulfanyl)propyl]-7-(naphthalen-1-ylmethoxy)-1,2,3,4-tetrahydro-1,4-epiminonaphthalene [Huizing 2015]; (1R,4S)-6-[3-[(6-chloro-1,3-benzothiazol-2-yl)sulfanyl]propyl]-7-(naphthalen-1-ylmethoxy)-1,2,3,4-tetrahydro-1,4-epiminonaphthalene [Huizing 2015]; (1S)-3,3-difluoro-4,4-dihydroxy-N-(naphthalen-2-ylmethyl)-N-(4-pentylphenyl)cyclohexanecarboxamide [Huizing 2015]; (1S,2S,3R,4R)-2-([4-[3-(1,3-benzodioxol-5-yl)propyl]benzyl]oxy)-3-(naphthalen-2-ylmethoxy)-7-azabicyclo[2.2.1]heptane [Huizing 2015]; (1S,2S,3R,4R)-2-[(4-bromobenzyl)oxy]-3-(naphthalen-2-ylmethoxy)-7-azabicyclo[2.2.1]heptane [Huizing 2015]; (1Z)-(3,4-dimethoxyphenyl)-N'-[[(3,4,5-trichlorophenoxy)acetyl]oxy]ethanimidamide [Huizing 2015]; (5-[[(4-bromobenzoyl)oxy]methyl]-2,3,4,7-tetrahydro-1H-azepin-3-yl)methyl 4-aminobenzoate [Huizing 2015]; 1,2-diphenylhydrazine [Huizing 2015]; 1-(benzylamino)-3-(3,6-dichloro-9H-carbazol-9-yl)propan-2-ol [Huizing 2015]; 1-[3-chloro-6-(trifluoromethyl)phenanthren-9-yl]-3-(dibutylamino)propan-1-ol (i.e. halofantrine) [Huizing 2015]; 1-[6-chloro-3-(3,4-dichlorophenyl)naphthalen-1-yl]-2-(dibutylamino)ethanol [Huizing 2015]; 2,2-diphenylacetohydrazide [Huizing 2015]; 2,3,4-trifluoro-N-([[1-(3-methylbutyl)piperidin-4-yl](4-pentylbenzoyl)amino]methyl)benzamide [Huizing 2015]; 2-(dihexylamino)-1-(1,2,3,4-tetrahydrophenanthren-9-yl)ethanol [Huizing 2015]; 2-([2-[4-([[(1S,2S,3R,4R)-3-(naphthalen-2-ylmethoxy)-7-azabicyclo[2.2.1]hept-2-yl]oxy]methyl)phenoxy]ethyl]sulfanyl)-1,3-benzothiazole [Huizing 2015]; 2-methoxybenzohydrazide [Huizing 2015]; 2-nitrobenzohydrazide [Huizing 2015]; 2-[(Z)-1-(4-chlorophenyl)-2-[3-(pyridin-2-yl)isoquinolin-1-yl]ethenyl]hydrazine-1-carboximidothioic acid [Huizing 2015]
Inhibitors (-) in Plasmodium falciparum: 2-[bis(4-methylpentyl)amino]-1-(1,2,3,4-tetrahydrophenanthren-9-yl)ethanol [Huizing 2015]; 3-amino-N-[(4S,6S,7S)-7-[[(2,6-dimethylphenoxy)acetyl]amino]-6-hydroxy-2-methyl-8-phenyloctan-4-yl]benzamide [Huizing 2015]; 4,4'-(hydrazine-1,2-diyl)dipyridine [Huizing 2015]; 4-amino-N'-(benzyloxy)-N-(2-methylphenyl)-1,2,5-oxadiazole-3-carboximidamide [Huizing 2015]; 4-amino-N'-[(2,4-dichlorophenyl)methoxy]-N-(2-methylphenyl)-1,2,5-oxadiazole-3-carboximidamide [Huizing 2015]; 4-amino-N-[(4S,6S,7S)-7-[[(2,6-dimethylphenoxy)acetyl]amino]-6-hydroxy-2-methyl-8-phenyloctan-4-yl]benzamide [Huizing 2015]; 4-methyl-N-[2-[2-(naphthalen-2-yl)hydrazinyl]phenyl]benzene-1-sulfonamide [Huizing 2015]; 5-[4-([(1S,2R,3R,4R)-3-[(naphthalen-2-ylmethyl)amino]-7-azabicyclo[2.2.1]hept-2-yl]sulfonyl)phenyl]pentan-1-ol [Huizing 2015]; 6-[4-([(1S,2R,3R,4R)-3-[(naphthalen-2-ylmethyl)amino]-7-azabicyclo[2.2.1]hept-2-yl]sulfonyl)phenyl]hex-5-yn-1-ol [Huizing 2015]; 6-[4-([(1S,2R,3R,4R)-3-[(naphthalen-2-ylmethyl)amino]-7-azabicyclo[2.2.1]hept-2-yl]sulfonyl)phenyl]hexan-1-ol [Huizing 2015]; butanehydrazide [Huizing 2015]; methyl [4'-([[1-(1H-imidazol-2-ylmethyl)piperidin-4-yl](4-pentylbenzoyl)amino]methyl)biphenyl-4-yl]acetate [Huizing 2015]; N',N''-[1,10-phenanthroline-2,9-diyldi(E)methylylidene]bis[N-(2-methylphenyl)pyridine-2-carbohydrazonamide] [Huizing 2015]; N'-(3,4-dimethylacridin-9-yl)-2-hydroxybenzohydrazide [Huizing 2015]; N'-(3,4-dimethylacridin-9-yl)-3-methylbenzohydrazide [Huizing 2015]; N'-(4-chlorophenyl)-N'-(2-[[(3-chlorophenyl)carbamoyl]amino]phenyl)urea [Huizing 2015]; N-(3,4-dichlorophenyl)-2-[(4,6-dimethylpyrimidin-2-yl)amino]-3a,4,5,6,7,7a-hexahydro-1H-benzimidazole-1-carboxamide [Huizing 2015]; N-(cyclopentylcarbamothioyl)-4-ethoxy-3-nitrobenzamide [Huizing 2015]; N-([5-[3,5-bis(trifluoromethyl)phenyl]furan-2-yl]methyl)-N-[1-(3-methylbutyl)piperidin-4-yl]-4-pentylbenzamide [Huizing 2015]; N-([[1-(3-methylbutyl)piperidin-4-yl](4-pentylbenzoyl)amino]methyl)-1-benzothiophene-2-carboxamide [Huizing 2015]; N-([[1-(3-methylbutyl)piperidin-4-yl](4-pentylbenzoyl)amino]methyl)pyridine-3-carboxamide [Huizing 2015]; N-benzyl-2-bromo-N-[[4-([[3-(2,4-dichlorophenyl)propyl](3-phenylpropyl)amino]methyl)pyrrolidin-3-yl]methyl]-4,5-dimethoxybenzamide [Huizing 2015]; N-benzyl-2-bromo-N-[[4-([[3-(2,4-dichlorophenyl)propyl][2-(1,3-dioxo-1,3-dihydro-2H-isoindol-2-yl)ethyl]amino]methyl)pyrrolidin-3-yl]methyl]-4,5-dimethoxybenzamide [Huizing 2015]; N-[(3-ethyl-1,2-oxazol-5-yl)methyl]-N-[1-(3-methylbutyl)piperidin-4-yl]-4-pentylbenzamide [Huizing 2015]
Inhibitors (-) in Plasmodium falciparum: N-[(E)-[(2,4-dimethylphenyl)amino][(4-oxo-1,4,5,6,7,8-hexahydroquinolin-2-yl)amino]methylidene]benzamide [Huizing 2015]; N-[1-(3-methylbutyl)piperidin-4-yl]-5-pentyl-N-[[4'-(piperidin-1-ylcarbonyl)biphenyl-4-yl]methyl]pyridine-2-carboxamide [Huizing 2015]; N-[1-(3-methylbutyl)piperidin-4-yl]-N-(2-[4-[methyl(2-methylquinolin-4-yl)amino]phenyl]ethyl)-4-pentylbenzamide [Huizing 2015]; N-[1-(3-methylbutyl)piperidin-4-yl]-N-[[methyl(pyridin-3-yl)amino]methyl]-4-pentylbenzamide [Huizing 2015]; N-[[(1S)-3,3-difluoro-4,4-dihydroxycyclohexyl]methyl]-N-(4-pentylphenyl)naphthalene-2-carboxamide [Huizing 2015]; N-[[5-(2,5-dichlorophenyl)furan-2-yl]methyl]-N-[1-(3-methylbutyl)piperidin-4-yl]-4-pentylbenzamide [Huizing 2015]; N-[[5-(3,4-dichlorophenyl)furan-2-yl]methyl]-N-[1-(3-methylbutyl)piperidin-4-yl]-4-pentylbenzamide [Huizing 2015]; N-[[5-(3,4-dimethoxybenzyl)-1,2,4-oxadiazol-3-yl]methyl]-N-[1-(3-methylbutyl)piperidin-4-yl]-4-pentylbenzamide [Huizing 2015]; N-[[5-(4-chlorophenyl)-1,2-oxazol-3-yl]methyl]-N-[1-(3-methylbutyl)piperidin-4-yl]-4-pentylbenzamide [Huizing 2015]; N2-(3-bromophenyl)-N-[4-[(phenylsulfanyl)methyl]phenyl]-N2-(phenylsulfonyl)glycinamide [Huizing 2015]; [5-[(benzoyloxy)methyl]-2,3,4,7-tetrahydro-1H-azepin-3-yl]methyl 4-aminobenzoate [Huizing 2015]; (2S)-2-(1,3-dioxo-1,3-dihydro-2H-isoindol-2-yl)-N-[(2R,3S)-3-hydroxy-4-(4-methylpiperazin-1-yl)-1-phenylbutan-2-yl]-3-methylbutanamide [Singh 2015]; (2S)-2-(1,3-dioxo-1,3-dihydro-2H-isoindol-2-yl)-N-[(2R,3S)-3-hydroxy-4-(4-methylpiperazin-1-yl)-1-phenylbutan-2-yl]-3-methylpentanamide [Singh 2015]; (2S)-2-(1,3-dioxo-1,3-dihydro-2H-isoindol-2-yl)-N-[(2R,3S)-3-hydroxy-4-(4-methylpiperazin-1-yl)-1-phenylbutan-2-yl]-3-phenylpropanamide [Singh 2015]; (2S)-2-(1,3-dioxo-1,3-dihydro-2H-isoindol-2-yl)-N-[(2R,3S)-3-hydroxy-4-(4-methylpiperazin-1-yl)-1-phenylbutan-2-yl]-4-methylpentanamide [Singh 2015]; (2S)-2-(1,3-dioxo-1,3-dihydro-2H-isoindol-2-yl)-N-[(2R,3S)-4-(4-ethylpiperazin-1-yl)-3-hydroxy-1-phenylbutan-2-yl]-3-methylbutanamide [Singh 2015]; (2S)-2-(1,3-dioxo-1,3-dihydro-2H-isoindol-2-yl)-N-[(2R,3S)-4-(4-ethylpiperazin-1-yl)-3-hydroxy-1-phenylbutan-2-yl]-3-methylpentanamide [Singh 2015]; (2S)-2-(1,3-dioxo-1,3-dihydro-2H-isoindol-2-yl)-N-[(2R,3S)-4-(4-ethylpiperazin-1-yl)-3-hydroxy-1-phenylbutan-2-yl]-3-phenylpropanamide [Singh 2015]; (2S)-2-(1,3-dioxo-1,3-dihydro-2H-isoindol-2-yl)-N-[(2R,3S)-4-(4-ethylpiperazin-1-yl)-3-hydroxy-1-phenylbutan-2-yl]-4-methylpentanamide [Singh 2015]
Inhibitors (-) in Plasmodium falciparum: (2S)-2-(1,3-dioxo-1,3-dihydro-2H-isoindol-2-yl)-N-[(2R,3S)-4-[4-(4-fluorobenzyl)piperazin-1-yl]-3-hydroxy-1-phenylbutan-2-yl]-3-methylbutanamide [Singh 2015]; (2S)-2-(1,3-dioxo-1,3-dihydro-2H-isoindol-2-yl)-N-[(2R,3S)-4-[4-(4-fluorobenzyl)piperazin-1-yl]-3-hydroxy-1-phenylbutan-2-yl]-3-methylpentanamide [Singh 2015]; (2S)-2-(1,3-dioxo-1,3-dihydro-2H-isoindol-2-yl)-N-[(2R,3S)-4-[4-(4-fluorobenzyl)piperazin-1-yl]-3-hydroxy-1-phenylbutan-2-yl]-3-phenylpropanamide [Singh 2015]; (2S)-2-(1,3-dioxo-1,3-dihydro-2H-isoindol-2-yl)-N-[(2R,3S)-4-[4-(4-fluorobenzyl)piperazin-1-yl]-3-hydroxy-1-phenylbutan-2-yl]-4-methylpentanamide [Singh 2015]; (2S)-N-[(2R,3S)-4-(1,4'-bipiperidin-1'-yl)-3-hydroxy-1-phenylbutan-2-yl]-2-(1,3-dioxo-1,3-dihydro-2H-isoindol-2-yl)-3-phenylpropanamide [Singh 2015]; (2S)-N-[(2R,3S)-4-[4-(4-bromobenzyl)piperazin-1-yl]-3-hydroxy-1-phenylbutan-2-yl]-2-(1,3-dioxo-1,3-dihydro-2H-isoindol-2-yl)-3-methylbutanamide [Singh 2015]; (2S)-N-[(2R,3S)-4-[4-(4-bromobenzyl)piperazin-1-yl]-3-hydroxy-1-phenylbutan-2-yl]-2-(1,3-dioxo-1,3-dihydro-2H-isoindol-2-yl)-3-methylpentanamide [Singh 2015]; (2S)-N-[(2R,3S)-4-[4-(4-bromobenzyl)piperazin-1-yl]-3-hydroxy-1-phenylbutan-2-yl]-2-(1,3-dioxo-1,3-dihydro-2H-isoindol-2-yl)-3-phenylpropanamide [Singh 2015]; (2S)-N-[(2R,3S)-4-[4-(4-bromobenzyl)piperazin-1-yl]-3-hydroxy-1-phenylbutan-2-yl]-2-(1,3-dioxo-1,3-dihydro-2H-isoindol-2-yl)-4-methylpentanamide [Singh 2015]; (2S,2'S)-N,N'-[piperazine-1,4-diylbis[(2R,3S)-3-hydroxy-1-phenylbutane-4,2-diyl]]bis[2-(1,3-dioxo-1,3-dihydro-2H-isoindol-2-yl)-3-methylbutanamide] [Singh 2015]; (2S,2'S)-N,N'-[piperazine-1,4-diylbis[(2R,3S)-3-hydroxy-1-phenylbutane-4,2-diyl]]bis[2-(1,3-dioxo-1,3-dihydro-2H-isoindol-2-yl)-3-methylpentanamide] [Singh 2015]; (2S,2'S)-N,N'-[piperazine-1,4-diylbis[(2R,3S)-3-hydroxy-1-phenylbutane-4,2-diyl]]bis[2-(1,3-dioxo-1,3-dihydro-2H-isoindol-2-yl)-3-phenylpropanamide] [Singh 2015]; (2S,2'S)-N,N'-[piperazine-1,4-diylbis[(2R,3S)-3-hydroxy-1-phenylbutane-4,2-diyl]]bis[2-(1,3-dioxo-1,3-dihydro-2H-isoindol-2-yl)-4-methylpentanamide] [Singh 2015]; Chloroquine [Singh 2015]; di-tert-butyl [piperazine-1,4-diylbis[(2R,3S)-3-hydroxy-1-phenylbutane-4,2-diyl]]biscarbamate [Singh 2015]; tert-butyl [(2R,3S)-3-hydroxy-4-(4-methylpiperazin-1-yl)-1-phenylbutan-2-yl]carbamate [Singh 2015]; tert-butyl [(2R,3S)-4-(1,4'-bipiperidin-1'-yl)-3-hydroxy-1-phenylbutan-2-yl]carbamate [Singh 2015]; tert-butyl [(2R,3S)-4-(4-ethylpiperazin-1-yl)-3-hydroxy-1-phenylbutan-2-yl]carbamate [Singh 2015]
Inhibitors (-) in Plasmodium falciparum: tert-butyl [(2R,3S)-4-[4-(4-bromobenzyl)piperazin-1-yl]-3-hydroxy-1-phenylbutan-2-yl]carbamate [Singh 2015]; tert-butyl [(2R,3S)-4-[4-(4-fluorobenzyl)piperazin-1-yl]-3-hydroxy-1-phenylbutan-2-yl]carbamate [Singh 2015]
Ki in Plasmodium falciparum: the Ki-value for isobutyl-Val-Val-Sta-Ala-Sta is below 0.1 nM [Wyatt 2002]; 0.0000001 mM for Iva-Val-Va-Sta-Ala-Sta (pH 4.7) [Wyatt 2002]; 0.0000002 mM for acetyl-Val-Val-Sta-Ala-Sta (pH 4.7) [Wyatt 2002]; 0.00001 mM for Ro40-4388 (pH 4.7) [Wyatt 2002]; 0.000015 mM for Ro40-5576 (pH 4.7) [Wyatt 2002]; 0.000025 mM for Lac-Val-Sta-Ala-Sta (pH 4.7) [Wyatt 2002]; 0.00005 mM for N'1-[(E)-(2,3-dihydroxyphenyl)methylidene]-N'3-[(Z)-(2,3-dihydroxyphenyl)methylidene]benzene-1,3-dicarbohydrazide (pH 4.7) [Wyatt 2002]; 0.000035 mM for (1R,2R,3R,4R)-1,4-bis[[(2E)-3-bromoprop-2-en-1-yl]oxy]-1,4-bis[5-(4-tert-butylphenyl)-1,3,4-oxadiazol-2-yl]butane-2,3-diol [Gutierrez-de-Teran 2006, Ersmark 2006]; 0.000397 mM for (2R,3R,4R,5R)-2,5-bis[[(2E)-3-(1,3-benzodioxol-5-yl)prop-2-en-1-yl]oxy]-3,4-dihydroxy-N-[(1S,2R)-2-hydroxy-2,3-dihydro-1H-inden-1-yl]-6-oxo-6-[2-(3-phenylpropanoyl)hydrazino]hexanamide [Gutierrez-de-Teran 2006, Ersmark 2006]; 0.000478 mM for (2R,3R,4R,5R)-2,5-bis[[(2E)-3-bromoprop-2-en-1-yl]oxy]-N'1,N'6-bis[(4-tert-butylphenyl)carbonyl]-3,4-dihydroxyhexanedihydrazide [Gutierrez-de-Teran 2006, Ersmark 2006]; 0.0012 mM for (2R,3R,4R,5R)-2,5-bis[[(2E)-3-bromoprop-2-en-1-yl]oxy]-5-[5-(4-tert-butylphenyl)-1,3,4-oxadiazol-2-yl]-3,4-dihydroxy-N-[(1S,2R)-2-hydroxy-2,3-dihydro-1H-inden-1-yl]pentanamide [Gutierrez-de-Teran 2006]; 0.002 mM for (2R,3R,4R,5R)-2,5-bis[[(2E)-3-bromoprop-2-en-1-yl]oxy]-3,4-dihydroxy-N-[(1S,2R)-2-hydroxy-2,3-dihydro-1H-inden-1-yl]-6-oxo-6-[2-(3-phenylpropanoyl)hydrazino]hexanamide [Gutierrez-de-Teran 2006, Ersmark 2006]; 0.002 mM for (2R,3R,4R,5R)-5-(5-benzyl-1,3,4-oxadiazol-2-yl)-2,5-bis[[(2E)-3-bromoprop-2-en-1-yl]oxy]-3,4-dihydroxy-N-[(1S,2R)-2-hydroxy-2,3-dihydro-1H-inden-1-yl]pentanamide [Gutierrez-de-Teran 2006]; 0.01 mM for (2R,3R,4R,5R)-2,5-bis[[(2E)-3-bromoprop-2-en-1-yl]oxy]-3,4-dihydroxy-N-[(1S,2R)-2-hydroxy-2,3-dihydro-1H-inden-1-yl]-5-(5-methyl-1,3,4-oxadiazol-2-yl)pentanamide [Gutierrez-de-Teran 2006]; 0.012 mM for (2R,3R,4R,5R)-2,5-bis[[(2E)-3-bromoprop-2-en-1-yl]oxy]-3,4-dihydroxy-N-[(1S,2R)-2-hydroxy-2,3-dihydro-1H-inden-1-yl]-5-[5-(2-phenylethyl)-1,3,4-oxadiazol-2-yl]pentanamide [Gutierrez-de-Teran 2006, Ersmark 2006]; 0.014 mM for (2R,3R,4R,5R)-2,5-bis[[(2E)-3-bromoprop-2-en-1-yl]oxy]-6-[2-[(4-tert-butylphenyl)carbonyl]hydrazino]-3,4-dihydroxy-N-[(1S,2R)-2-hydroxy-2,3-dihydro-1H-inden-1-yl]-6-oxohexanamide [Gutierrez-de-Teran 2006, Ersmark 2006]; 0.000000026 mM for L-lysyl-L-prolyl-L-phenylalanyl-N-[(1S)-1-benzyl-2-[[(1S)-1-benzyl-2-[[(1S)-2-[[(1S)-1-carboxy-2-hydroxyethyl]amino]-1-(hydroxymethyl)-2-oxoethyl]amino]-2-oxoethyl]amino]ethyl]-L-norleucinamide [Ersmark 2006]
Ki in Plasmodium falciparum: 0.00000052 mM for (2S,5S,14S,17S,18S)-N-(2-amino-2-oxoethyl)-17-benzyl-18-hydroxy-14-[[N-(3-methylbutanoyl)-L-valyl]amino]-2-(1-methylethyl)-3,8,15,20-tetraoxo-1,4,9,16-tetraazacycloicosane-5-carboxamide [Ersmark 2006]; 0.0000023 mM for pepstatin A [Ersmark 2006]; 0.00001 mM for Ro 40-4388 [Ersmark 2006]; 0.000015 mM for (4R)-3-[(2S,3S)-3-[[(2,6-dimethylphenoxy)acetyl]amino]-2-hydroxy-4-phenylbutanoyl]-N-[(1S,2R)-2-hydroxy-2,3-dihydro-1H-inden-1-yl]-5,5-dimethyl-1,3-thiazolidine-4-carboxamide [Ersmark 2006]; 0.000022 mM for L-lysyl-L-prolyl-L-norleucyl-N-[(1S)-1-([[(1S)-1-[[(1S)-4-amino-1-[[(1R)-1-carboxy-2-methylbutyl]carbamoyl]pent-4-en-1-yl]carbamoyl]-3-methylbutyl]amino]methyl)pentyl]-L-serinamide [Ersmark 2006]; 0.000023 mM for (6S,9S,12R,13S,17S,20R,21S)-13,21-dihydroxy-2,17-dimethyl-6,9-bis(1-methylethyl)-4,7,10,15,18-pentaoxo-12,20-bis(trifluoromethyl)-5,8,11,16,19-pentaazatricosan-23-oic acid [Ersmark 2006]; 0.000041 mM for 4-(1-benzofuran-2-yl)-Na-[(2S,3S)-2-hydroxy-4-phenyl-3-[[N-(pyridin-2-ylcarbonyl)-L-valyl]amino]butyl]-L-phenylalaninamide [Ersmark 2006]; 0.000707 mM for N-[4-(1,3-benzodioxol-5-yl)benzyl]-N-[2-(dibutylamino)ethyl]-4-pentylbenzamide [Ersmark 2006]; 0.00074 mM for (4R)-N-tert-butyl-3-[(2S,3S)-2-hydroxy-3-([N-[(isoquinolin-5-yloxy)acetyl]-S-methyl-L-cysteinyl]amino)-4-phenylbutanoyl]-1,3-thiazolidine-4-carboxamide [Ersmark 2006]; 0.0015 mM for [6-([[(4-aminophenyl)carbonyl]oxy]methyl)-2,5,6,7-tetrahydro-1H-azepin-4-yl]methyl naphthalene-1-carboxylate (plasmepsin IV) [Luksch 2008]; 0.0032 mM for 2,3,4,7-tetrahydro-1H-azepine-3,5-diyldimethanediyl bis(4-aminobenzoate) (plasmepsin IV) [Luksch 2008]; 0.0039 mM for [6-([[(4-nitrophenyl)carbonyl]oxy]methyl)-2,5,6,7-tetrahydro-1H-azepin-4-yl]methyl naphthalene-1-carboxylate (plasmepsin IV) [Luksch 2008]; 0.0057 mM for [5-([[(4-bromophenyl)carbonyl]oxy]methyl)-2,3,4,7-tetrahydro-1H-azepin-3-yl]methyl 4-aminobenzoate (plasmepsin IV) [Luksch 2008]; 0.0072 mM for (5-[[(phenylcarbonyl)oxy]methyl]-2,3,4,7-tetrahydro-1H-azepin-3-yl)methyl 4-aminobenzoate (plasmepsin IV) [Luksch 2008]; 0.0099 mM for (6-[[(phenylcarbonyl)oxy]methyl]-2,5,6,7-tetrahydro-1H-azepin-4-yl)methyl 4-aminobenzoate (plasmepsin IV) [Luksch 2008]; 0.0159 mM for (5-[[(1H-indol-3-ylacetyl)oxy]methyl]-2,3,4,7-tetrahydro-1H-azepin-3-yl)methyl 4-aminobenzoate (plasmepsin IV) [Luksch 2008]; 0.0221 mM for 2,3,4,7-tetrahydro-1H-azepine-3,5-diyldimethanediyl bis(4-nitrobenzoate) (plasmepsin IV) [Luksch 2008]

References:
[Wyatt 2002] Wyatt, D.M.; Berry, C. Activity and inhibition of plasmepsin IV, a new aspartic proteinase from the malaria parasite, Plasmodium falciparum (2002), FEBS Lett., 513, 159-162.
[Dame 2003] Dame, J.B.; Yowell, C.A.; Omara-Opyene, L.; Carlton, J.M.; Cooper, R.A.; Li, T. Plasmepsin 4, the food vacuole aspartic proteinase found in all Plasmodium spp. Infecting man (2003), Mol. Biochem. Parasitol., 130, 1-12.
[Nezami 2003] Nezami, A.; Kimura, T.; Hidaka, K.; Kiso, A.; Liu, J.; Kiso, Y.; Goldberg, D.E.; Freire, E. High-affinity inhibition of a family of Plasmodium falciparum proteases by a designed adaptive inhibitor (2003), Biochemistry, 42, 8459-8464.
[Madabushi 2005] Madabushi, A.; Chakraborty, S.; Fisher, S.Z.; Clemente, J.C.; Yowell, C.; Agbandje-McKenna, M.; Dame, J.B.; Dunn, B.M.; McKenna, R. Crystallization and preliminary X-ray analysis of the aspartic protease plasmepsin 4 from the malarial parasite Plasmodium malariae (2005), Acta Crystallogr. Sect. F, 61, 228-231.
[Andrews 2006] Andrews, K.T.; Fairlie, D.P.; Madala, P.K.; Ray, J.; Wyatt, D.M.; Hilton, P.M.; Melville, L.A.; Beattie, L.; Gardiner, D.L.; Reid, R.C.; Stoermer, M.J.; Skinner-Adams, T.; Berry, C.; McCarthy, J.S. Potencies of human immunodeficiency virus protease inhibitors in vitro against Plasmodium falciparum and in vivo against murine malaria (2006), Antimicrob. Agents Chemother., 50, 639-648.
[Gutierrez-de-Teran 2006] Gutierrez-de-Teran, H.; Nervall, M.; Ersmark, K.; Liu, P.; Janka, L.K.; Dunn, B.; Hallberg, A.; Aqvist, J. Inhibitor binding to the plasmepsin IV aspartic protease from Plasmodium falciparum (2006), Biochemistry, 45, 10529-10541.
[Kim 2006] Kim, Y.M.; Lee, M.H.; Piao, T.G.; Lee, J.W.; Kim, J.H.; Lee, S.; Choi, K.M.; Jiang, J.H.; Kim, T.U.; Park, H. Prodomain processing of recombinant plasmepsin II and IV, the aspartic proteases of Plasmodium falciparum, is auto- and trans-catalytic (2006), J. Biochem., 139, 189-195.
[Liu 2005] Liu, J.; Gluzman, I.Y.; Drew, M.E.; Goldberg, D.E. The role of Plasmodium falciparum food vacuole plasmepsins (2005), J. Biol. Chem., 280, 1432-1437.
[Ersmark 2006] Ersmark, K.; Samuelsson, B.; Hallberg, A. Plasmepsins as potential targets for new antimalarial therapy (2006), Med. Res. Rev., 26, 626-666.
[Luksch 2008] Luksch, T.; Chan, N.S.; Brass, S.; Sotriffer, C.A.; Klebe, G.; Diederich, W.E. Computer-aided design and synthesis of nonpeptidic plasmepsin II and IV inhibitors (2008), ChemMedChem, 3, 1323-1336.
[Janka 2008] Janka, L.; Clemente, J.; Vaiana, N.; Sparatore, A.; Romeo, S.; Dunn, B.M. Targeting the plasmepsin 4 orthologs of Plasmodium sp. with "double drug" inhibitors (2008), Protein Pept. Lett., 15, 868-873.
[Luksch 2010] Luksch, T.; Blum, A.; Klee, N.; Diederich, W.E.; Sotriffer, C.A.; Klebe, G. Pyrrolidine derivatives as plasmepsin inhibitors: binding mode analysis assisted by molecular dynamics simulations of a highly flexible protein (2010), ChemMedChem, 5, 443-454.
[Marcoux 2010] Marcoux, J.; Thierry, E.; Vives, C.; Signor, L.; Fieschi, F.; Forest, E. Investigating alternative acidic proteases for H/D exchange coupled to mass spectrometry: plasmepsin 2 but not plasmepsin 4 is active under quenching conditions (2010), J. Am. Soc. Mass Spectrom., 21, 76-79.
[Recacha 2016] Recacha, R.; Jaudzems, K.; Akopjana, I.; Jirgensons, A.; Tars, K. Crystal structure of Plasmodium falciparum proplasmepsin IV the plasticity of proplasmepsins (2016), Acta Crystallogr. Sect. F, 72, 659-666 .
[Mishra 2018] Mishra, V.; Rathore, I.; Arekar, A.; Sthanam, L.K.; Xiao, H.; Kiso, Y.; Sen, S.; Patankar, S.; Gustchina, A.; Hidaka, K.; Wlodawer, A.; Yada, R.Y.; Bhaumik, P. Deciphering the mechanism of potent peptidomimetic inhibitors targeting plasmepsins - biochemical and structural insights (2018), FEBS J., 285, 3077-3096 .
[Huizing 2015] Huizing, A.P.; Mondal, M.; Hirsch, A.K. Fighting malaria structureguided discovery of nonpeptidomimetic plasmepsin inhibitors (2015), J. Med. Chem., 58, 5151-5163 .
[Singh 2015] Singh, A.K.; Rathore, S.; Tang, Y.; Goldfarb, N.E.; Dunn, B.M.; Rajendran, V.; Ghosh, P.C.; Singh, N.; Latha, N.; Singh, B.K.; Rawat, M.; Rathi, B. Hydroxyethylamine based phthalimides as new class of plasmepsin hits design, synthesis and antimalarial evaluation (2015), PLoS ONE, 10, e0139347 .